KSR2: innate immunity interactions
Curated in InnateDB. Organism: Homo sapiens.

Complex of 3 interactors (physical association). anti tag coimmunoprecipitation, embryonic kidney cell line, PMID 12975377
KSR2 physically interacts with MAP3K8 (physical interaction). anti tag coimmunoprecipitation, kidney cell line, PMID 12975377
MAP2K1 physically interacts with KSR2 (physical interaction). anti tag coimmunoprecipitation, kidney cell line, PMID 12975377
RAF1 physically interacts with KSR2 (physical interaction). anti tag coimmunoprecipitation, kidney cell line, PMID 12975377